Kinase: Camk1 (calcium/calmodulin-dependent protein kinase I)
Species: Rattus norvegicus
Database: PhosphoSitePlus kinase-substrate dataset
Notation: residue and position, then seven residues on each side, with modifiable residues in lower case

Substrates (15):
- Arhgef7 (Rho guanine nucleotide exchange factor 7): S516 RKPERKPsDEEFAVR in RhoGEF67_u2 (in vivo and in vitro, human kinase)
- Camkk1 (calcium/calmodulin-dependent protein kinase kinase 1): T108 PRAWRRPtIESHHVA (in vitro)
- Creb1 (cAMP responsive element binding protein 1): S133 EILsRRPsYRkILND in pKID (in vitro)
- Dnm1l (dynamin 1-like): S656 VPVARKLsAREQRDC (in vivo and in vitro, human kinase)
- Hmgcr (3-hydroxy-3-methylglutaryl-CoA reductase): S871 SHMVHNRsKINLQDL (in vitro)
- Mark2 (microtubule affinity regulating kinase 2): T294 LNPSKRGtLEQIMKD in Pkinase (in vivo, human kinase); S92 DKTQLNssSLQKLFR in Pkinase (in vivo, human kinase); S91 IDKTQLNssSLQKLF in Pkinase (in vivo, human kinase)
- Nos1 (nitric oxide synthase 1): S741 LAEAVkFsAkLMGQA (in vivo and in vitro)
- Numb (NUMB, endocytic adaptor protein): S294 SPFKRQLsLRINELP in NumbF (in vitro, human kinase); S275 EQLARQGsFRGFPAL in NumbF (in vitro, human kinase)
- Numbl (NUMB-like, endocytic adaptor protein): S305 EQLVRQGsFRGFPAL in NumbF (in vivo and in vitro)
- Pklr (pyruvate kinase L/R): T53 QLtQELGtAFFQQQQ (in vitro, human kinase); T17 RAsVAQLtQELGtAF (in vitro, human kinase); T22 QLtQELGtAFFQQQQ (in vitro, human kinase); T48 RASVAQLtQELGtAF (in vitro, human kinase)
- Rps19 (ribosomal protein S19): S59 WFYTRAAsTARHLYL in Ribosomal_S19e (in vitro, human kinase)
- Sik1 (salt-inducible kinase 1): T322 LGIDRQRtVESLQNS (in vitro, human kinase)
- Sik2 (salt-inducible kinase 2): T484 RSGQRRHtLSEVTNQ (in vivo and in vitro, human kinase)
- Syn1 (synapsin I): S9 NYLRRRLsDSNFMAN in Synapsin_N (in vitro)
- Th (tyrosine hydroxylase): S19 KGFRRAVsEQDAKQA in TOH_N (in vitro, human kinase); S40 RFIGRRQsLIEDARK in TOH_N (in vitro, human kinase)
